MNXR102609: Omega-6 desaturase (18:2(9Z,12Z)/16:0) (PG)

Reaction: Phosphatidylglycerol (1-(9Z)-octadecenoyl,2-hexadecanoyl, 18:1(9Z)/16:0) (MNXM146218) + an oxidized ferredoxin [iron-sulfur] cluster (MNXM178) + O2 (MNXM735438) + 4 NADPH (MNXM738702) = Phosphatidylglycerol (1-(9Z,12Z)-octadecadienoyl,2-hexadecanoyl, 18:2(9Z,12Z)/16:0) (MNXM146448) + a reduced ferredoxin [iron-sulfur] cluster (MNXM169) + 4 NADP(+) (MNXM5) + 2 H2O (WATER)
Not balanced or not checked.
Compounds:
- Phosphatidylglycerol (1-(9Z)-octadecenoyl,2-hexadecanoyl, 18:1(9Z)/16:0) (MNXM146218; biggM:pg1819Z160)
- an oxidized ferredoxin [iron-sulfur] cluster (MNXM178; metacycM:Oxidized-ferredoxins), Fe2S2*8, charge 2, SMILES [*][*][Fe+3]1([*][*])[S-2][Fe+3]([*][*])([*][*])[S-2]1
- O2 (MNXM735438; chebi:15379), O2, charge 0, SMILES O=O
- NADPH (MNXM738702; chebi:57783), C21H26N7O17P3, charge -4, SMILES NC(=O)C1=CN([C@@H]2O[C@H](COP(=O)([O-])OP(=O)([O-])OC[C@H]3O[C@@H](N4C=NC5=C4N=CN=C5N)[C@H](OP(=O)([O-])[O-])[C@@H]3O)[C@@H](O)[C@H]2O)C=CC1
- Phosphatidylglycerol (1-(9Z,12Z)-octadecadienoyl,2-hexadecanoyl, 18:2(9Z,12Z)/16:0) (MNXM146448; biggM:pg1829Z12Z160)
- a reduced ferredoxin [iron-sulfur] cluster (MNXM169; metacycM:Reduced-ferredoxins), Fe2S2*8, charge 1, SMILES [*][*][Fe+2]1([*][*])[S-2][Fe+3]([*][*])([*][*])[S-2]1
- NADP(+) (MNXM5; chebi:58349), C21H25N7O17P3, charge -3, SMILES NC(=O)C1=CC=C[N+]([C@@H]2O[C@H](COP(=O)([O-])OP(=O)([O-])OC[C@H]3O[C@@H](N4C=NC5=C4N=CN=C5N)[C@H](OP(=O)([O-])[O-])[C@@H]3O)[C@@H](O)[C@H]2O)=C1
- H2O (WATER; mnx:WATER), H2O, charge 0, SMILES [H]O[H]

The same reaction in each source database:
- BiGG PGW6DS1829Z12Z160 (Omega-6 desaturase (18:2(9Z,12Z)/16:0) (PG)): Reduced ferredoxin + 2 H2O H2O + 4 Nicotinamide adenine dinucleotide phosphate + Phosphatidylglycerol (1-(9Z,12Z)-octadecadienoyl,2-hexadecanoyl, 18:2(9Z,12Z)/16:0) = Oxidized ferredoxin + 4 Nicotinamide adenine dinucleotide phosphate - reduced + O2 O2 + Phosphatidylglycerol (1-(9Z)-octadecenoyl,2-hexadecanoyl, 18:1(9Z)/16:0)
- ModelSEED rxn35182 (omega-6 desaturase (18:2(9Z,12Z)/16:0) (PG); R_PGW6DS1829Z12Z160): 4 NADPH + O2 + Oxidizedferredoxin + Phosphatidylglycerol (1-(9Z)-octadecenoyl,2-hexadecanoyl, 18:1(9Z)/16:0) = 2 H2O + 4 NADP + Reducedferredoxin + Phosphatidylglycerol (1-(9Z,12Z)-octadecadienoyl,2-hexadecanoyl, 18:2(9Z,12Z)/16:0)
